# Nfkbib (nuclear factor of kappa light polypeptide gene enhancer in B cells inhibitor, beta)

Organism: Mus musculus
Source: PhosphoSitePlus regulatory sites

Modified sites with a known effect (3):
- S19 phosphorylation: DADEWCDsGLGSLGP | function: protein degradation | PMID 10497169; 9092533
- S23 phosphorylation: WCDSGLGsLGPDAAA | function: protein degradation | PMID 10497169; 9092533
- S313 phosphorylation: DKLSPCSsSGSDSDS | process: apoptosis, induced; autophagy, inhibited | note: Hypo-phosphorylated S313 is beneficial to the heart in sepsis through inhibition of apoptosis and enhancement of autophagy in mutated I?B? transgenic mice. | PMID 27508931

Protein type: Inhibitor
UniProt: Q60778
